CASP1: innate immunity interactions
Curated in InnateDB. Organism: Homo sapiens.

- DDX58 physically associates with CASP1 (physical association). anti bait coimmunoprecipitation, epithelial cell, bronchial epithelial cell line, PMID 23592984
- PYCARD, CASP1, PANX1 and P2RX7 physically associate with NLRP2 (physical association). anti bait coimmunoprecipitation, astrocyte of the cerebral cortex, PMID 23625868